A KEGG ortholog group

Pathways:
  Viral genome structure (map03230)
  Viral replication (map03240)
  Virion - Hepatitis viruses (map03272)
  Hepatitis C (map05160)
  Viral carcinogenesis (map05203)

Networks:
  Hepatitis C virus (HCV) (nt06163)
  ERK signaling (cancer) (nt06210)
  PI3K signaling (cancer) (nt06214)
  Hepatocellular carcinoma (nt06263)
  TNF signaling (nt06516)
  NLR signaling (nt06521)
  Apoptosis (nt06524)
  HCV NS5A to PI3K signaling pathway (N00272)
  HCV NS5A to oligoadenylate synthetase (OAS)/RNase L pathway (N00273)
  HCV NS5A to RAS-ERK signaling pathway (N00274)
  HCV NS5A to p21-cell cycle G1/S (N00520)
  HCV NS5A to extrinsic apoptotic pathway (N00524)
  HCV NS5A to TNF-NFKB signaling pathway (N00525)

Functional classification:
  KEGG Orthology (KO) > Brite Hierarchies > Viral protein families > Viral proteins
  Viral proteins > +ssRNA viruses > Hepatitis C virus (Hepacivirus C)

This ortholog is Hepatitis C virus non-structural protein 5A.
KEGG ortholog K22275
Symbol: NS5A

References:
  Badillo A et al. Overall Structural Model of NS5A Protein from Hepatitis C Virus and Modulation by Mutations Confering Resistance of Virus Replication to Cyclosporin A. Biochemistry 56:3029-3048 (2017) doi:10.1021/acs.biochem.7b00212
  Scheel TK and Rice CM. Understanding the hepatitis C virus life cycle paves the way for highly effective therapies. Nat Med 19:837-49 (2013) doi:10.1038/nm.3248
